Pathway figure: Metabolic rewiring in the promotion of cancer metastasis: mechanisms and therapeutic implications
Paper: Metabolic rewiring in the promotion of cancer metastasis: mechanisms and therapeutic implications. Qinyao Wei, et al. Oncogene. 2020;39(39):6139-6156. PMC7515827, Fig. 2
Automatic matches of the figure's words to Homo sapiens gene names (unchecked): GLUL, IDH1, IDH2, ASNS, DPYD, FH, ACLY, ZEB1, TWIST1, CDH2, CDH1, NNMT, EGFR, FAAH, HMGCR

Caption: Many metabolites contribute to rewiring of metastatic pathway in cancer progression.
